A KEGG ortholog group

Reactions catalysed:
* LysW-gamma-L-alpha-aminoadipyl 6-phosphate + NADPH + H+ <=> LysW-gamma-L-alpha-aminoadipate 6-semialdehyde + NADP+ + Orthophosphate (R09777)
* LysW-L-glutamyl 5-phosphate + NADPH + H+ <=> LysW-L-glutamate 5-semialdehyde + NADP+ + Orthophosphate (R10931)

Pathways:
* Arginine biosynthesis (map00220)
* Lysine biosynthesis (map00300)
* Metabolic pathways (map01100)
* Biosynthesis of secondary metabolites (map01110)
* 2-Oxocarboxylic acid metabolism (map01210)
* Biosynthesis of amino acids (map01230)

Modules:
* Lysine biosynthesis, mediated by LysW, 2-aminoadipate => lysine (M00031)
* Ornithine biosynthesis, mediated by LysW, glutamate => ornithine (M00763)

Functional classification:
* Enzymes > 1. Oxidoreductases > 1.2  Acting on the aldehyde or oxo group of donors > 1.2.1  With NAD+ or NADP+ as acceptor > 1.2.1.103  [amino-group carrier protein]-6-phospho-L-2-aminoadipate reductase
* Enzymes > 1. Oxidoreductases > 1.2  Acting on the aldehyde or oxo group of donors > 1.2.1  With NAD+ or NADP+ as acceptor > 1.2.1.106  [amino-group carrier protein]-5-phospho-L-glutamate reductase

This ortholog is [amino group carrier protein]-6-phospho-L-2-aminoadipate/5-phospho-L-glutamate reductase.
KEGG ortholog K05829
Symbol: lysY, argC
EC: 1.2.1.103, 1.2.1.106

Cross-references:
* COG: COG0002

References:
* Horie A et al. Discovery of proteinaceous N-modification in lysine biosynthesis of Thermus thermophilus. Nat Chem Biol 5:673-9 (2009) doi:10.1038/nchembio.198
* Ouchi T et al. Lysine and arginine biosyntheses mediated by a common carrier protein in Sulfolobus. Nat Chem Biol 9:277-83 (2013) doi:10.1038/nchembio.1200
